Reaction: NADH + H+ + 5beta-Androstane-17beta-ol-3-one <-> NAD+ + 5beta-Androstane-3alpha,17beta-diol (SABIO-RK)
MetaNetX Reaction: MNXR133543

Comamonas testosteroni: 3alpha-hydroxysteroid dehydrogenase (B-specific) (EC 1.1.1.50).
  H+ + 5beta-Androstane-17beta-ol-3-one + NADH => 5beta-Androstane-3alpha,17beta-diol + NAD+; pH 7; concentration(NADH) 0.0002 M, Km(5beta-Androstane-17beta-ol-3-one) 1.11e-05 M, Vmax 0.001127 mol s^-1 g^-1
Mesocricetus auratus: carbonyl reductase (NADPH) (EC 1.1.1.184).
  H+ + NADH + 5beta-Androstane-17beta-ol-3-one => NAD+ + 5beta-Androstane-3alpha,17beta-diol; rate law Michaelis-Menten; recombinant; pH 7, 25 °C; Vmax 6.633e-05 katal g^-1, concentration(NADH) 0.0001 M, Km(5beta-Androstane-17beta-ol-3-one) 4e-06 M, Vmax/Km(5beta-Androstane-17beta-ol-3-one) 16.58 katal M^-1 g^-1
  5beta-Androstane-3alpha,17beta-diol + NAD+ => H+ + NADH + 5beta-Androstane-17beta-ol-3-one; rate law Michaelis-Menten; recombinant; pH 7, 25 °C; Vmax 2.7e-05 katal g^-1, Vmax/Km(5beta-Androstane-3alpha,17beta-diol) 0.6 katal M^-1 g^-1, concentration(NAD+) 0.001 M, Km(5beta-Androstane-3alpha,17beta-diol) 4.5e-05 M
Pseudomonas sp.: 3alpha-hydroxysteroid dehydrogenase (B-specific) (EC 1.1.1.50).
  H+ + 5beta-Androstane-17beta-ol-3-one + NADH => NAD+ + 5beta-Androstane-3alpha,17beta-diol; pH 7; concentration(NADH) 0.0002 M, Vmax 0.000855 mol s^-1 g^-1, Km(5beta-Androstane-17beta-ol-3-one) 2.01e-05 M